Cytochrome-c-N-O-methyl-arginines (cpd26776) in ModelSEED biochemistry

formula C7H16N4OR2, charge 2; SMILES *[NH2+][C@@H](CCC[NH+]=C(N)NC)C(*)=O

Synonyms: N(omega)-methyl-L-arginine residue; Protein-N-omega-methyl-arginine; [cytochrome c]-N6-methyl-arginine; [cytochrome c]-Nomega-methyl-arginine; [protein]-N6-methyl-L-arginine; [protein]-NG-methyl-L-arginine; a [protein]-Nomega-methyl-L-arginine

MetaCyc Cytochrome-c-N-O-methyl-arginines, Protein-N-omega-methyl-arginine; ChEBI 65280

Formed in:
- S-Adenosyl-L-methionine + Cytochrome-c-arginines <=> S-Adenosyl-homocysteine + H+ + Cytochrome-c-N-O-methyl-arginines (rxn17407, EC 2.1.1.124)
- S-Adenosyl-L-methionine + Protein-L-Arginines <=> S-Adenosyl-homocysteine + H+ + Cytochrome-c-N-O-methyl-arginines (rxn47029)
- O2 + 2-Oxoglutarate + Protein-N-omega-dimethyl-arginine <=> CO2 + Succinate + Formaldehyde + Cytochrome-c-N-O-methyl-arginines (rxn57027)
- O2 + 2-Oxoglutarate + Protein-N-Nprime-omega-dimethyl-arginine <=> CO2 + Succinate + Formaldehyde + Cytochrome-c-N-O-methyl-arginines (rxn59080)
Consumed in:
- S-Adenosyl-L-methionine + Cytochrome-c-N-O-methyl-arginines <=> S-Adenosyl-homocysteine + H+ + Protein-N-omega-dimethyl-arginine (rxn42619)
- S-Adenosyl-L-methionine + Cytochrome-c-N-O-methyl-arginines <=> S-Adenosyl-homocysteine + H+ + Protein-N-Nprime-omega-dimethyl-arginine (rxn44983)
- O2 + 2-Oxoglutarate + Cytochrome-c-N-O-methyl-arginines <=> CO2 + Succinate + Formaldehyde + Protein-L-Arginines (rxn59981)